Curated chemical-gene interactions, Comparative Toxicogenomics Database
Organism: Mus musculus

Effects on cell and tissue processes:
- [Cannabidiol affects gamma-aminobutyric acid metabolic process] which results in increased abundance of the compound, in Eye (PMID 30550613)
- [[Cannabidiol affects lipid metabolic process] which affects gamma-aminobutyric acid metabolic process] which results in increased abundance of the compound, in Eye (PMID 30550613)
- [Cannabidiol affects lipid metabolic process] which results in increased abundance of the compound, in Eye (PMID 30550613)
- [Dronabinol affects lipid metabolic process] which results in decreased abundance of the compound, in Brain Stem (PMID 29408467)

Compound: GABA-stearamide (MeSH C046380)
